Pathway summary of a host defense mechanism response to bacterial meningitis caused by Streptococcus pneumoniae
Estrogen receptor‐β of microglia underlies sexual differentiation of neuronal protection via ginsenosides in mice brain. Seungyeop Lee, et al. CNS Neurosci Ther. 2018 Oct;24(10):930-939. PMC6490153, F6

Pathway summary of a host defense mechanism response to bacterial meningitis caused by Streptococcus pneumoniae. Resting microglia are activated by S. pneumoniae. Rb1‐treated microglia express high levels of surface ER‐β to bind estrogen, which induces BDNF generation via Nurr1 as a pro‐survival signal for neurons. Microglial survival is increased through JAK2/STAT5 phosphorylation, and surviving microglia produce anti‐inflammatory mediators and facilitate bacterial clearance. In the absence of these survival signals, microglia promote neuronal death by creating harmful inflammation in the meninges

Automatic matches of the figure's words to Homo sapiens gene names (unchecked): RB1, BDNF, BAX
